CHEBI:17283+EEA1+RAB10+RAB14+RAB21+RAB22A+RAB4A+RAB5A+RBSN
Organism: Homo sapiens
Identifier: complex of CHEBI:17283_P20338_P20339_P61026_P61106_Q15075_Q9H1K0_Q9UL25_Q9UL26

Regulation collected from pathway and interaction resources:
AP3B1+AP3B2+AP3D1+AP3M1+AP3M2+AP3S1+AP3S2+CHEBI:18348+CLTA+CLTB+CLTC+CLTCL1 complex activates CHEBI:17283+EEA1+RAB10+RAB14+RAB21+RAB22A+RAB4A+RAB5A+RBSN [SIGNOR; PMID 23144738]
KIF13A (Kinesin-like protein KIF13A) activates CHEBI:17283+EEA1+RAB10+RAB14+RAB21+RAB22A+RAB4A+RAB5A+RBSN [SIGNOR; PMID 30404817]